A KEGG ortholog group

Reactions catalysed
- dTDP-4-oxo-2,3,6-trideoxy-D-glucose + L-Glutamate <=> dTDP-4-amino-2,3,4,6-tetradeoxy-D-glucose + 2-Oxoglutarate (R08931)

Pathways
- Polyketide sugar unit biosynthesis (map00523)
- Metabolic pathways (map01100)
- Biosynthesis of secondary metabolites (map01110)
- Biosynthesis of nucleotide sugars (map01250)

Modules
- dTDP-D-forosamine biosynthesis (M00802)

Functional classification
- KEGG Orthology (KO) > Brite Hierarchies > Protein families: metabolism > Amino acid related enzymes
- Enzymes > 2. Transferases > 2.6  Transferring nitrogenous groups > 2.6.1  Transaminases > 2.6.1.110  this ortholog
- Amino acid related enzymes > Aminotransferase (transaminase) > Others

Name of this ortholog: dTDP-4-dehydro-2,3,6-trideoxy-D-glucose 4-aminotransferase
KEGG ortholog K13329
Symbol: spnR
EC: 2.6.1.110

Cross-references
- COG: COG0399

References
- Hong L et al. In vitro characterization of the enzymes involved in TDP-D-forosamine biosynthesis in the spinosyn pathway of Saccharopolyspora spinosa. J Am Chem Soc 130:4954-67 (2008) doi:10.1021/ja0771383
- Waldron C et al. Cloning and analysis of the spinosad biosynthetic gene cluster of Saccharopolyspora spinosa. Chem Biol 8:487-99 (2001) doi:10.1016/S1074-5521(01)00029-1
